Biotin metabolism in Arabidopsis thaliana
Subsystem of OptFlux repository model AraGEM, a genome-scale metabolic model of Arabidopsis thaliana. It holds 7 reactions and 6 genes.

1. ubiquitin thiolesterase otubain-like protein (R04869_c), EC 3.4.-.-
   Holo-[carboxylase] -> N6-D-Biotinyl-L-lysine + Peptide  (cytosol)
   Genes: AT1G28120 or CSN5B [AT1G71230] or AT5G27430

2. biotin synthase (BioB) (BIO2) (R01078N_c), EC 2.8.1.6
   Dethiobiotin + Sulfur -> Biotin_c  (cytosol)

3. dethiobiotin synthetase (R03182_c), EC 6.3.3.3
   ATP_c + 7,8-Diaminononanoate + CO2_c -> ADP_c + Orthophosphate_c + Dethiobiotin  (cytosol)

4. Dethiobiotin:sulfur sulfurtransferase (R01078_c), EC 2.8.1.6
   Dethiobiotin + Sulfur + 2 S-Adenosyl-L-methionine -> Biotin_c + 2 L-Methionine + 2 5'-Deoxyadenosine  (cytosol)
   Genes: BIO2 [AT2G43360]

5. aminotransferase class-III family (R03231_c), EC 2.6.1.62
   S-Adenosyl-L-methionine + 8-Amino-7-oxononanoate -> S-Adenosyl-4-methylthio-2-oxobutanoate + 7,8-Diaminononanoate  (cytosol)
   Genes: BIO1 [AT5G57590]

6. 6-carboxyhexanoate--CoA ligase (R03209_c), EC 6.2.1.14
   ATP_c + 6-Carboxyhexanoate + CoA_c -> AMP_c + Pyrophosphate_c + 6-Carboxyhexanoyl-CoA  (cytosol)

7. 8-amino-7-oxononanoate synthase (R03210_c), EC 2.3.1.47
   6-Carboxyhexanoyl-CoA + L-Alanine_c -> 8-Amino-7-oxononanoate + CoA_c + CO2_c  (cytosol)
   Genes: BIOF [AT5G04620]